Organism: Pseudomonas aeruginosa PAO1
Source: Abasy Atlas
Method: natural decomposition of the regulatory network into locally independent modules

Genes:
- algB: two-component response regulator AlgB

Regulatory module: Module M20.22: signal transduction by phosphorylation
Enriched processes: signal transduction by phosphorylation (GO:0023014, q = 4.2e-02); positive regulation of proteolysis (GO:0045862, q = 3.8e-02); negative regulation of single-species biofilm formation on inanimate substrate (GO:1900232, q = 3.8e-02); positive regulation of secondary metabolite biosynthetic process (GO:1900378, q = 4.7e-02); positive regulation of cell motility (GO:2000147, q = 4.7e-02)
